nodularin
Cyprinus carpio, Comparative Toxicogenomics Database, MeSH C063998

Nodularin results in increased expression of mRNA:
- IL10, TNF (PMID 33624853)

Effects on cell and tissue processes:
- nodularin results in increased cellular response to reactive nitrogen species, in Leukocytes (PMID 33624853)
- nodularin results in decreased positive regulation of cell population proliferation, in Leukocytes (PMID 33624853)
- nodularin results in decreased positive regulation of leukocyte chemotaxis, in Leukocytes (PMID 33624853)
- nodularin results in increased positive regulation of reactive oxygen species biosynthetic process, in Leukocytes (PMID 33624853)
